MNXR147832: 3alpha,7alpha,12alpha-trihydroxy-5beta-cholanate:NADP+ 12-oxidoreductase

Reaction: cholate + NADP(+) = H(+) + 3alpha,7alpha-dihydroxy-12-oxo-5beta-cholanate + NADPH
Mass and charge balanced.
Compounds:
- cholate (MNXM1371683; chebi:29747), C24H39O5, charge -1, SMILES C[C@H](CCC(=O)[O-])[C@H]1CC[C@H]2[C@@H]3[C@H](O)C[C@@H]4C[C@H](O)CC[C@]4(C)[C@H]3C[C@H](O)[C@]12C
- NADP(+) (MNXM5; chebi:58349), C21H25N7O17P3, charge -3, SMILES NC(=O)C1=CC=C[N+]([C@@H]2O[C@H](COP(=O)([O-])OP(=O)([O-])OC[C@H]3O[C@@H](N4C=NC5=C4N=CN=C5N)[C@H](OP(=O)([O-])[O-])[C@@H]3O)[C@@H](O)[C@H]2O)=C1
- H(+) (MNXM1; mnx:PROTON), H, charge 1, SMILES [H+]
- 3alpha,7alpha-dihydroxy-12-oxo-5beta-cholanate (MNXM732607; chebi:11901), C24H37O5, charge -1, SMILES C[C@H](CCC(=O)[O-])[C@H]1CC[C@H]2[C@@H]3[C@H](O)C[C@@H]4C[C@H](O)CC[C@]4(C)[C@H]3CC(=O)[C@]12C
- NADPH (MNXM738702; chebi:57783), C21H26N7O17P3, charge -4, SMILES NC(=O)C1=CN([C@@H]2O[C@H](COP(=O)([O-])OP(=O)([O-])OC[C@H]3O[C@@H](N4C=NC5=C4N=CN=C5N)[C@H](OP(=O)([O-])[O-])[C@@H]3O)[C@@H](O)[C@H]2O)C=CC1
EC numbers: 1.1.1.176 (12alpha-hydroxysteroid dehydrogenase)

The same reaction in each source database:
- KEGG R02793 (3alpha,7alpha,12alpha-trihydroxy-5beta-cholanate:NADP+ 12-oxidoreductase): Cholic acid + NADP+ <=> 3alpha,7alpha-Dihydroxy-12-oxo-5beta-cholanate + NADPH + H+
- MetaCyc 1.1.1.176-RXN: cholate + NADP+ <=> H+ + NADPH + 12-dehydrocholate
- Rhea 14129: cholate + NADP(+) = 3alpha,7alpha-dihydroxy-12-oxo-5beta-cholanate + NADPH + H(+)
- SABIO-RK 2667: NADP+ + 3alpha,7alpha,12alpha-Trihydroxy-5beta-cholanate = H+ + NADPH + 3alpha,7alpha-Dihydroxy-12-oxo-5beta-cholanate
- ModelSEED rxn02013 (3alpha,7alpha,12alpha-trihydroxy-5beta-cholanate:NADP+ 12-oxidoreductase; 12-oxidoreductase; 12alpha-hydroxy steroid dehydrogenase; 12alpha-hydroxysteroid dehydrogenase; 12alpha-hydroxysteroid:NADP+ 12-oxidoreductase; 3alpha,7alpha,12alpha-trihydroxy-5beta-cholanate:NADP+; NAD-dependent 12alpha-hydroxysteroid dehydrogenase; NADP-12alpha-hydroxysteroid dehydrogenase; R02793): NADP + Cholate = NADPH + H+ + 3alpha,7alpha-Dihydroxy-12-oxo-5beta-cholanate
